Curated chemical-gene interactions, Comparative Toxicogenomics Database
Organism: Homo sapiens

The compound results in increased expression of mRNA:
- ATF4, ATF6, DDIT3, HSPA1A, XBP1 (PMID 35524978)

The compound results in increased expression of protein:
- ATF4, ATF6, DDIT3, HSPA1A, XBP1 (PMID 35524978)

The compound results in increased phosphorylation of protein:
- ACACA, EIF2ALPHA, PRKAA1 (PMID 35524978)

The compound results in decreased expression of mRNA:
- BCL2 (PMID 35524978)

The compound results in increased activity of protein:
- CASP3 (PMID 35524978)

Interactions in context:
- dorsomorphin inhibits the reaction [the compound results in increased phosphorylation of ACACA protein] (PMID 35524978)
- the compound analog inhibits the reaction [AGT protein results in increased expression of ACTA2 protein] (PMID 28578904)
- the compound analog inhibits the reaction [AGT protein results in decreased expression of CDH1 protein] (PMID 28578904)
- the compound analog inhibits the reaction [AGT protein results in decreased expression of HMOX1 protein] (PMID 28578904)
- the compound analog inhibits the reaction [AGT protein results in decreased expression of NPHS2 protein] (PMID 28578904)
- the compound analog inhibits the reaction [AGT protein results in increased expression of CCL2 protein] (PMID 28578904)
- the compound analog inhibits the reaction [AGT protein results in increased expression of COL3A1 protein] (PMID 28578904)
- the compound analog inhibits the reaction [AGT protein results in increased expression of MMP7 protein] (PMID 28578904)
- the compound analog inhibits the reaction [AGT protein results in increased expression of PTGS2 protein] (PMID 28578904)
- the compound analog inhibits the reaction [AGT protein results in increased expression of RELA protein] (PMID 28578904)
- the compound analog inhibits the reaction [AGT protein results in increased expression of S100A4 protein] (PMID 28578904)
- the compound analog inhibits the reaction [AGT protein results in increased expression of SNAI1 protein] (PMID 28578904)
- the compound analog inhibits the reaction [AGT protein results in increased expression of TWIST1 protein] (PMID 28578904)
- the compound analog inhibits the reaction [AGT protein results in increased expression of VIM protein] (PMID 28578904)
- the compound affects the expression of and affects the localization of AIFM1 protein (PMID 35524978)
- dorsomorphin inhibits the reaction [the compound results in increased expression of ATF4 protein] (PMID 35524978)
- ursodoxicoltaurine inhibits the reaction [the compound results in increased expression of ATF4 protein] (PMID 35524978)
- dorsomorphin inhibits the reaction [the compound results in decreased expression of BCL2 mRNA] (PMID 35524978)
- ursodoxicoltaurine inhibits the reaction [the compound results in decreased expression of BCL2 mRNA] (PMID 35524978)
- dorsomorphin inhibits the reaction [the compound results in increased activity of CASP3 protein] (PMID 35524978)
- ursodoxicoltaurine inhibits the reaction [the compound results in increased activity of CASP3 protein] (PMID 35524978)
- the compound affects the expression of and affects the localization of CYCS protein (PMID 35524978)
- dorsomorphin inhibits the reaction [the compound results in increased expression of DDIT3 protein] (PMID 35524978)
- ursodoxicoltaurine inhibits the reaction [the compound results in increased expression of DDIT3 protein] (PMID 35524978)
- dorsomorphin inhibits the reaction [the compound results in increased phosphorylation of PRKAA1 protein] (PMID 35524978)
- dorsomorphin inhibits the reaction [the compound results in increased expression of XBP1 protein] (PMID 35524978)
- ursodoxicoltaurine inhibits the reaction [the compound results in increased expression of XBP1 protein] (PMID 35524978)

Effects on cell and tissue processes:
- the compound results in increased negative regulation of mitochondrial membrane potential, in HeLa Cells (PMID 35524978)
- dorsomorphin inhibits the reaction [the compound results in increased positive regulation of apoptotic process], in HeLa Cells (PMID 35524978)
- the compound results in increased positive regulation of apoptotic process, in HeLa Cells (PMID 35524978)
- ursodoxicoltaurine inhibits the reaction [the compound results in increased positive regulation of apoptotic process], in HeLa Cells (PMID 35524978)
- the compound results in increased positive regulation of reactive oxygen species biosynthetic process, in HeLa Cells (PMID 35524978)
- the compound results in increased positive regulation of response to endoplasmic reticulum stress, in HeLa Cells (PMID 35524978)

Compound: pachymic acid (MeSH C102487)
